L-tryptophan degradation to 2-amino-3-carboxymuconate semialdehyde

Organisms with evidence: Burkholderia cenocepacia J2315, Homo sapiens, Mus musculus, Rattus norvegicus, Saccharomyces cerevisiae
Source: MetaCyc

Steps:
1. L-tryptophan + oxygen => N-Formyl-L-kynurenine (EC 1.13.11.11, 1.13.11.52; RXN-8665)
   enzyme: L-tryptophan 2,3-dioxygenase [Homo sapiens], encoded by IDO1 (P14902); cofactors: heme b
   enzyme: tryptophan 2,3-dioxygenase [Homo sapiens], encoded by TDO2 (P48775); cofactors: heme b
   enzyme: tryptophan 2,3-dioxygenase [Saccharomyces cerevisiae], encoded by BNA2 (YJR078W)
   enzyme: tryptophan 2,3-dioxygenase [Streptomyces anulatus], encoded by acmG (D6R243)
   enzyme: tryptophan 2,3-dioxygenase [Cupriavidus metallidurans], encoded by kynA; located in cytosol
2. N-Formyl-L-kynurenine + H2O => L-kynurenine + formate + H+ (EC 3.5.1.9; ARYLFORMAMIDASE-RXN)
   enzyme: kynurenine formamidase, gene not recorded (protein kynurenine formamidase I); inhibited by dithionite, sulfite, Ag+, arsenate, fluoride, Zn2+, Cu2+, Hg2+
   enzyme: kynurenine formamidase [Mus musculus], encoded by Afmid (Q8K4H1)
   enzyme: kynurenine formamidase, gene not recorded (protein kynurenine formamidase II); inhibited by sulfite, Cu2+, Zn2+, Hg2+, Ag+, fluoride, dithionite, arsenate
   enzyme: kynurenine formamidase [Streptomyces anulatus], encoded by acmF (D6R242)
   enzyme: arylformamidase [Saccharomyces cerevisiae], encoded by BNA3 (YJL060W)
   enzyme: kynurenine formamidase, gene not recorded; inhibited by EDTA
   enzyme: arylformamidase [Cupriavidus metallidurans], encoded by kynB; located in cytosol
3. L-kynurenine + oxygen + NADPH + H+ => 3-hydroxy-L-kynurenine + H2O + NADP+ (EC 1.14.13.9; KYNURENINE-3-MONOOXYGENASE-RXN)
   enzyme: kynurenine 3-monooxygenase [Streptosporangium sibiricum], encoded by sibC (C0LTL7)
   enzyme: kynurenine 3-monooxygenase [Saccharomyces cerevisiae], encoded by BNA4 (YBL098W); located in mitochondrial outer membrane
   enzyme: kynurenine 3-monooxygenase [Homo sapiens], encoded by KMO (O15229); cofactors: FAD; inhibited by (3-nitrobenzoyl)alanine, chloride, pyridoxal 5'-phosphate (noncompetitive); located in mitochondrial outer membrane
4. 3-hydroxy-L-kynurenine + H2O => H+ + 3-hydroxyanthranilate + L-alanine (EC 3.7.1.3; 3-HYDROXY-KYNURENINASE-RXN)
   enzyme: 3-hydroxy-L-kynurenine hydrolase [Rattus norvegicus], encoded by Kynu (P70712); cofactors: pyridoxal 5'-phosphate
   enzyme: kynureninase [Homo sapiens], encoded by KYNU (Q16719)
   enzyme: kynureninase [Saccharomyces cerevisiae], encoded by BNA5 (YLR231C)
5. 3-hydroxyanthranilate + oxygen => 2-amino-3-carboxymuconate-6-semialdehyde (EC 1.13.11.6; 1.13.11.6-RXN)
   enzyme: 3-hydroxyanthranilate 3,4-dioxygenase, gene not recorded (protein 3-hydroxyanthranilate 3,4-dioxygenase subunit); cofactors: an iron-sulfur cluster
   enzyme: 3-hydroxyanthranilate 3,4-dioxygenase [Geobacillus thermodenitrificans], encoded by nbaC (A4IT48)
   enzyme: 3-hydroxyanthranilate 3,4-dioxygenase [Pseudomonas fluorescens], encoded by nbaC (Q83V26); activated by Fe2+ (allosteric); inhibited by Cd2+, Zn2+, Cu2+
   enzyme: 3-hydroxyanthranilate 3,4-dioxygenase [Saccharomyces cerevisiae], encoded by BNA1 (YJR025C)
   enzyme: 3-hydroxyanthranilate 3,4-dioxygenase [Homo sapiens], encoded by HAAO (P46952); cofactors: Fe2+; inhibited by Cd2+, Zn2+, 3-hydroxybenzoate; located in cytosol

Genes (18): IDO1, TDO2, BNA2, acmG, kynA, Afmid, acmF, BNA3, kynB, sibC, BNA4, KMO, Kynu, KYNU, BNA5, nbaC, BNA1, HAAO

Identifier: PWY-5651
Pathway class: L-tryptophan Degradation
Part of: NAD de novo biosynthesis II (from tryptophan); superpathway of NAD biosynthesis in eukaryotes; L-tryptophan degradation IX; L-tryptophan degradation XI (mammalian, via kynurenine); L-tryptophan degradation III (eukaryotic)
Linked pathways: 2-amino-3-carboxymuconate-6-semialdehyde -> NAD biosynthesis from 2-amino-3-carboxymuconate semialdehyde
Expected taxonomic range: Bacteria; Fungi; Metazoa
References: PMID 8706755, 9237672, 18274832, 18282734, 18370401, 18027945, 178384, 10672018, 2425918, 12007609, 17334708, 16267312, 8666386, 2109605, 931956, 194886, 3341771, 1449503, 20304989, 17320464

Summary:
This upstream portion of tryptophan degradation is found in many eukaryotes (iincluding all metazoa) and some prokaryotes. The compound aminocarboxymuconate semialdehyde, at which this pathway ends, is a branching point: it can be processed via 2-oxoadipate to be completely degraded to acetyl-CoA and ammonia, it can be channeled to form quinolinate, a precursor for NAD, or, as is the case in certain bacteria, it can be degraded via 2-ketopentenoate.

In mammals this pathway occurs in the cytoplasm.
